Organism: Homo sapiens
Source: CORUM
Cell line: HEK293 cells
Purification: cosedimentation through density gradient; far western blotting
Reference: PMID 8103520

Subunits (1):
- GUCY2C (guanylate cyclase 2C): Guanylyl cyclase C; 2 copies

Complex: GUCY2C homodimer
Guanylyl cyclase (GC) C is a member of the family of receptor guanylyl cyclases. GC-C (= GUCY2C) is found predominantly in the intestine. ATP interacts directly with GC-C, stabilizing its active conformation and the activation of GC-C may occur in the absence of other specific regulatory factors. Specific ligands for GC-C are the Escherichia coli heat-stable enterotoxin (STa) and guanylin, a STa-like peptide derived from a large precursor protein synthesized in intestinal epithelial cells (PMID: 8103520). GC-C, like the other membrane bound cyclases GC-A and GC-B, contains an extracellular receptor domain, an intracellular protein kinase-like domain, and a guanylyl cyclase domain in one polypeptide chain (PMID: 8103520).
Synonyms: GC-C dimer
Functions: guanylate cyclase activity; ATP binding; protein homodimerization activity
Drugs: Linaclotide is a potent and selective GC-C (GUCY2C) agonist. It inhibited in vitro STa binding to intestinal mucosal membranes from wt mice in a concentration-dependent manner and stimulated fluid secretion and cGMP accumulation in intestinal loops (PMID: 20307554). Plecanatide-mediated activation of guanylate cyclase-C (GUCY2C) signaling produced a statistically significant reduction in the formation of inflammation-driven polypoid, flat and indeterminate dysplasias in mice. It decreased secretion of pro-inflammatory cytokines (IL-6, IL1 TNF), chemokines (MIP-1, IP-10) and growth factors (GCSF and GMCSF) from colon explants derived from mice with acute DSS-induced inflammation (PMID: 28217374).
